# Per1-Nono-Wdr5 complex
Organism: Rattus norvegicus
Source: CORUM 5.0

Subunits:
Nono
Per1
Wdr5